MNXR110082: reaction in the MetaNetX namespace

Reaction: CMP (MNXM1103302) + G00091 (MNXM13376) = CMP-N-acetylneuraminate (MNXM728327) + beta-D-Gal-(1->4)-[alpha-L-Fuc-(1->3)]-beta-D-GlcNAc-(1->3)-beta-D-Gal-(1->4)-beta-D-GlcNAc-(1->3)-beta-D-Gal-(1->4)-beta-D-Glc-(1<->1')-Cer (MNXM7896)
Not balanced or not checked.
Compounds:
- CMP (MNXM1103302; chebi:60377), C9H12N3O8P, charge -2, SMILES NC1=NC(=O)N([C@@H]2O[C@H](COP(=O)([O-])[O-])[C@@H](O)[C@H]2O)C=C1
- G00091 (MNXM13376; keggG:G00091)
- CMP-N-acetylneuraminate (MNXM728327; keggG:G10616)
- beta-D-Gal-(1->4)-[alpha-L-Fuc-(1->3)]-beta-D-GlcNAc-(1->3)-beta-D-Gal-(1->4)-beta-D-GlcNAc-(1->3)-beta-D-Gal-(1->4)-beta-D-Glc-(1<->1')-Cer (MNXM7896; chebi:90360), C50H83N3O37*2, charge 0, SMILES [*]C(=O)N[C@@H](CO[C@@H]1O[C@H](CO)[C@@H](O[C@@H]2O[C@H](CO)[C@H](O)[C@H](O[C@@H]3O[C@H](CO)[C@@H](O[C@@H]4O[C@H](CO)[C@H](O)[C@H](O[C@@H]5O[C@H](CO)[C@@H](O[C@@H]6O[C@H](CO)[C@H](O)[C@H](O)[C@H]6O)[C@H](O[C@@H]6O[C@@H](C)[C@@H](O)[C@@H](O)[C@@H]6O)[C@H]5NC(C)=O)[C@H]4O)[C@H](O)[C@H]3NC(C)=O)[C@H]2O)[C@H](O)[C@H]1O)[C@@H]([*])O
EC numbers: 2.4.99.-

The same reaction in each source database:
- KEGG R06232: CMP-N-acetylneuraminate + V3Fuc-nLc6Cer <=> CMP + G00091
